Organism: Homo sapiens
Category: Metabolite Pathway / Drug Action

## Summary
Cocaine exerts its local anaesthetic effect by blocking voltage-gated sodium channels in peripheral neurons. Cocaine diffuses across the neuronal plasma membrane in its uncharged base form. Once inside the cytoplasm, it is protonated and this protonated form enters and blocks the pore of the voltage-gated sodium channel from the cytoplasmic side. For this to happen, the sodium channel must first become active so that so that gating mechanism is in the open state. Therefore cocaine preferentially inhibits neurons that are actively firing.

## Proteins
Sodium/potassium-transporting ATPase subunit alpha-3 (ATP1A3, P13637); Alpha-1A adrenergic receptor (ADRA1A, P35348); Glutamate [NMDA] receptor subunit 3A (GRIN3A, Q8TCU5); Sodium channel subunit beta-1 (SCN1B, Q07699); ATPase, (Na+)/K+ transporting, beta 4 polypeptide (B7ZKV8); Beta-endorphin (POMC, P01203); Sodium channel protein type 10 subunit alpha (SCN10A, Q9Y5Y9); Sodium/potassium-transporting ATPase subunit gamma (FXYD2, P54710); Sodium/potassium-transporting ATPase subunit beta-3 (ATP1B3, P54709); Sodium-dependent noradrenaline transporter (SLC6A2, P23975); Neuroendocrine convertase 2 (PCSK2, P16519); Neuronal acetylcholine receptor subunit alpha-4 (CHRNA4, P43681); Pro-opiomelanocortin (POMC, P01189); D(1A) dopamine receptor (DRD1, P21728); Neuronal acetylcholine receptor subunit beta-2 (CHRNB2, P17787); Sodium-dependent serotonin transporter (SLC6A4, P31645); Sodium/potassium-transporting ATPase subunit beta-1 (ATP1B1, P05026); Sodium/potassium-transporting ATPase subunit beta-2 (ATP1B2, P14415); Sodium/potassium-transporting ATPase subunit alpha-4 (ATP1A4, Q13733); Sodium/potassium-transporting ATPase subunit alpha-1 (ATP1A1, P05023); Voltage-dependent calcium channel subunit alpha-2/delta-2 (CACNA2D2, Q9NY47); Sodium-dependent dopamine transporter (SLC6A3, Q01959); Voltage-dependent P/Q-type calcium channel subunit alpha-1A (CACNA1A, O00555); Mu-type opioid receptor (OPRM1, P35372); Glutamate [NMDA] receptor subunit zeta-1 (GRIN1, Q05586); 5-hydroxytryptamine receptor 1A (HTR1A, P08908); Voltage-dependent L-type calcium channel subunit beta-1 (CACNB1, Q02641); Kv channel-interacting protein 2 (KCNIP2, Q9NS61); Glutamate [NMDA] receptor subunit epsilon-1 (GRIN2A, Q12879); Potassium voltage-gated channel subfamily D member 2 (KCND2, Q9NZV8); Sodium/potassium-transporting ATPase subunit alpha-2 (ATP1A2, P50993)

## Metabolites
Adenosine diphosphate; Adenosine triphosphate; Calcium; Cocaine; Dopamine; Norepinephrine; Phosphate; Potassium; Serotonin; Sodium; Water

## Steps
1. Transport: Potassium [Cytoplasm] => Potassium [Extracellular Space]; transporter: Nicotinic Acetylcholine Receptor (CHRNB2, CHRNA4), Voltage Gated Potassium Channel (KCND2, KCNIP2)
2. Transport: Sodium [Extracellular Space] => Sodium [Cytoplasm]; transporter: Sodium channel (SCN10A, SCN1B), Nicotinic Acetylcholine Receptor (CHRNB2, CHRNA4)
3. Transport: Calcium [Extracellular Space] => Calcium [Cytoplasm]; transporter: L type Calcium channel (CACNA2D2, CACNB1, CACNA1A), Nicotinic Acetylcholine Receptor (CHRNB2, CHRNA4), Glutamate receptor ionotropic (GRIN3A, GRIN2A, GRIN1)
4. Transport: Norepinephrine => Norepinephrine [Extracellular Space]
5. Transport: Sodium [Extracellular Space] + Norepinephrine [Extracellular Space] => Norepinephrine + Sodium; transporter: Sodium-dependent noradrenaline transporter (SLC6A2)
6. Transport: Serotonin => Serotonin [Extracellular Space]
7. Transport: Sodium [Extracellular Space] + Serotonin [Extracellular Space] => Serotonin + Sodium; transporter: Sodium-dependent serotonin transporter (SLC6A4)
8. Transport: Sodium [Extracellular Space] + Dopamine [Extracellular Space] => Dopamine + Sodium; transporter: Sodium-dependent dopamine transporter (SLC6A3)
9. Transport: Dopamine => Dopamine [Extracellular Space]
10. Adenosine triphosphate [Neuron, Cytoplasm] + Water [Neuron, Cytoplasm] + 3 Sodium [Neuron, Cytoplasm] + 2 Potassium [Neuron, Extracellular Space] => Adenosine diphosphate [Neuron, Cytoplasm] + Phosphate [Neuron, Cytoplasm] + 3 Sodium [Neuron, Extracellular Space] + 2 Potassium [Neuron, Cytoplasm]; catalysed by Sodium/potassium ATPase (ATP1A3, ATP1A2, FXYD2, ATP1B3, ATP1A4, ATP1B2, ATP1B1, ATP1A1) in Cell Membrane; EC 3.6.3.9
11. Pro-opiomelanocortin (POMC) => Beta-endorphin (POMC); catalysed by Neuroendocrine convertase 2 (PCSK2); EC 3.4.21.94
12. Transport: Beta-endorphin (POMC) => Beta-endorphin (POMC) [Extracellular Space]

## Regulation
Activation (+): Norepinephrine activation of Alpha-1A adrenergic receptor; Alpha-1A adrenergic receptor (ADRA1A) [Cell Membrane]; Norepinephrine [Extracellular Space]
Activation (+): Dopamine activation of dopamine receptor; Dopamine [Extracellular Space]; D(1A) dopamine receptor (DRD1) [Cell Membrane]
Inhibition (-): Sodium channel (SCN1B, SCN10A) [Cell Membrane]; Cocaine; Cocaine inhibition of Sodium Channel
Inhibition (-): Cocaine; Sodium-dependent noradrenaline transporter (SLC6A2) [Cell Membrane]; Cocaine inhibition of Sodium-dependent noradrenaline transporter
Inhibition (-): Cocaine; Cocaine inhibition of Sodium-dependent dopamine transporter; Sodium-dependent dopamine transporter (SLC6A3) [Cell Membrane]
Activation (+): Beta-Endorphin activation of Mu-Type Receptor; Beta-endorphin (POMC) [Extracellular Space]; Mu-type opioid receptor (OPRM1) [Cell Membrane]
Activation (+): Serotonin activate of 5-hydroxytryptamine receptor 1A; 5-hydroxytryptamine receptor 1A (HTR1A) [Cell Membrane]; Serotonin [Extracellular Space]

## Linked pathways
Beta-Endorphin activation of Mu-Type Receptor; Serotonin activate of 5-hydroxytryptamine receptor 1A; Norepinephrine activation of Alpha-1A adrenergic receptor; Dopamine activation of dopamine receptor; Cocaine inhibition of Sodium Channel; Cocaine inhibition of Sodium-dependent noradrenaline transporter; Cocaine inhibition of Sodium-dependent dopamine transporter

## References
PMID 19465198, PMID 8646465, PMID 9839820, PMID 16641997, PMID 21248752, PMID 7851891, PMID 19710327, PMID 29992740, PMID 2008212, PMID 7488042, PMID 9655936, PMID 1359373, PMID 1406597, PMID 8302271, PMID 11176968, PMID 10049321, PMID 8898206, PMID 1385409

Pathway: Cocaine Action Pathway (SMP0000395, PW000401)